MNXR134072: leukotriene-B4 20-monooxygenase

Reaction: 20-CHO-Leukotriene B4 + O2 + NADPH = NADP(+) + 20-carboxy-leukotriene B4 + H2O
Not balanced or not checked.
Compounds:
- 20-CHO-Leukotriene B4 (MNXM163158; sabiorkM:24701)
- O2 (MNXM735438; chebi:15379), O2, charge 0, SMILES O=O
- NADPH (MNXM738702; chebi:57783), C21H26N7O17P3, charge -4, SMILES NC(=O)C1=CN([C@@H]2O[C@H](COP(=O)([O-])OP(=O)([O-])OC[C@H]3O[C@@H](N4C=NC5=C4N=CN=C5N)[C@H](OP(=O)([O-])[O-])[C@@H]3O)[C@@H](O)[C@H]2O)C=CC1
- NADP(+) (MNXM5; chebi:58349), C21H25N7O17P3, charge -3, SMILES NC(=O)C1=CC=C[N+]([C@@H]2O[C@H](COP(=O)([O-])OP(=O)([O-])OC[C@H]3O[C@@H](N4C=NC5=C4N=CN=C5N)[C@H](OP(=O)([O-])[O-])[C@@H]3O)[C@@H](O)[C@H]2O)=C1
- 20-carboxy-leukotriene B4 (MNXM740398; chebi:90722), C20H28O6, charge -2, SMILES O=C([O-])CCCC/C=C\C[C@@H](O)/C=C/C=C/C=C\[C@@H](O)CCCC(=O)[O-]
- H2O (WATER; mnx:WATER), H2O, charge 0, SMILES [H]O[H]
EC numbers: 1.14.14.94 (leukotriene-B4 20-monooxygenase)

The same reaction in each source database:
- SABIO-RK 9867: H+ + NADPH + O2 + 20-CHO-Leukotriene B4 = H2O + NADP+ + 20-COOH-Leukotriene B4
